MNXR201631: reaction in the MetaNetX namespace

Reaction: 2-oxoheptanedioate [side 1] + 2-oxoglutarate [side 2] = 2-oxoheptanedioate [side 2] + 2-oxoglutarate [side 1]
Mass and charge balanced. Transport between compartments.
Compounds:
- 2-oxoheptanedioate (MNXM114286; chebi:72701), C7H8O5, charge -2, SMILES O=C([O-])CCCCC(=O)C(=O)[O-]
- 2-oxoglutarate (MNXM1368744; chebi:16810), C5H4O5, charge -2, SMILES O=C([O-])CCC(=O)C(=O)[O-]

The same reaction in each source database:
- Rhea 71755: 2-oxoheptanedioate(in) + 2-oxoglutarate(out) = 2-oxoheptanedioate(out) + 2-oxoglutarate(in)
